Candidate Homo sapiens genes, from OCR of the figure and alias matching: CD209, CASP3, MYH6, GSTP1, KIT, SHBG, MMP12, HSP90AA1, HDAC8, TNF, IGF2, JAK2, AR, OAT, PADI4, TYMP, EPHA2, JAK3, CDC42, DPP4, MGAM, BMP7, EPHX2, CCL5, INSR, MMP2, TGM2, GCG, PPARG, MIF, GAPDH, OGA, RARA, ARSA, ADA, SRC, NOS2, FABP6, SLC5A2, GALE, EGFR, ADK, PPARA, MAPT

Caption: Components-disease-target gene-pathway network. Red represents bioactive compounds. Green represents disease. Purple represents target genes, a node with higher degree would have darker colour. Blue represents signaling pathway
Paper: Analysis of the potential biological mechanisms of geniposide on renal fibrosis by network pharmacology and experimental verification. Mengqian Liu, et al. BMC Pharmacol Toxicol. 2025;26(NA). PMC11770925, F4
Pathway figure: Components-disease-target gene-pathway network
